MNXR164366: L-arginine--[L-arginyl-carrier protein] ligase

Reaction: a holo-[L-arginyl-carrier protein] (MNXM1089762) + ATP (MNXM3) + L-arginine (MNXM739527) = diphosphate (MNXM11) + AMP (MNXM728294) + O-[S-(L-arginyl)pantetheine-4'-phosphoryl]serine residue (MNXM743470)
Mass and charge balanced.
Compounds:
- a holo-[L-arginyl-carrier protein] (MNXM1089762; metacycM:Holo-Arginyl-Carrier-Proteins), C14H25N3O8PS*2, charge -1, SMILES [*]N[C@@H](COP(=O)([O-])OCC(C)(C)[C@@H](O)C(=O)NCCC(=O)NCCS)C([*])=O
- ATP (MNXM3; chebi:30616), C10H12N5O13P3, charge -4, SMILES NC1=NC=NC2=C1N=CN2[C@@H]1O[C@H](COP(=O)([O-])OP(=O)([O-])OP(=O)([O-])[O-])[C@@H](O)[C@H]1O
- L-arginine (MNXM739527; chebi:32682), C6H15N4O2, charge 1, SMILES NC(=[NH2+])NCCC[C@H]([NH3+])C(=O)[O-]
- diphosphate (MNXM11; chebi:33019), HO7P2, charge -3, SMILES [H]OP(=O)([O-])OP(=O)([O-])[O-]
- AMP (MNXM728294; chebi:456215), C10H12N5O7P, charge -2, SMILES NC1=NC=NC2=C1N=CN2[C@@H]1O[C@H](COP(=O)([O-])[O-])[C@@H](O)[C@H]1O
- O-[S-(L-arginyl)pantetheine-4'-phosphoryl]serine residue (MNXM743470; chebi:144966), C20H39N7O9PS*2, charge 1, SMILES [*]N[C@@H](COP(=O)([O-])OCC(C)(C)[C@@H](O)C(=O)NCCC(=O)NCCSC(=O)[C@@H]([NH3+])CCCNC(N)=[NH2+])C([*])=O
EC numbers: 6.2.1.63 (L-arginine--[L-arginyl-carrier protein] ligase)

The same reaction in each source database:
- MetaCyc RXN-19500: L-arginine + a holo-[L-arginyl-carrier protein] + ATP => an L-arginyl-[L-arginyl-carrier protein] + AMP + diphosphate
